Helb (MGI:MGI:2152895)
GO-CAM causal activity model. Organism: Mus musculus.

Annotated activities:
- Helb has DNA helicase activity [PMID 11557815]
- Helb acts causally upstream of or within DNA-templated DNA replication [PMID 11557815]
- Helb acts causally upstream of or within DNA replication, synthesis of primer [PMID 11557815]